Pathway figure: Regulation of KCNQ channels function by the Gq signaling pathway
Paper: Opposite Effects of the S4–S5 Linker and PIP2 on Voltage-Gated Channel Function: KCNQ1/KCNE1 and Other Channels. Frank S. Choveau, et al. Front Pharmacol. 2012;3:125. PMC3389672, F4
Text mining of the figure suggests these Homo sapiens genes: GNG7, GNG4, GNG10, GNG3, GNA15, PLCD1, GNG5, PLCD4, KRIT1, GNGT1, PLCG1, GNA14, GNG8, GNA11, PLCZ1, GNG2, PLCG2, GNG11, PLCB4, GNG13, PLCD3, GNG12, GNAQ, PLCB2, NCS1, PLCB3, GNGT2, AHCYL1, PLCB1, PLCE1

Caption: Model of regulation of KCNQ channels function by the Gq signaling pathway. (A) Activation of the PLC by ACh and angiotensin II induces the hydrolysis of PIP2 to DAG and IP3. (B) Activation of bradykinin and purinergic receptors leads to depletion of PIP2 by PLC but also its re-synthesis. IP3 allows releasing Ca2+ from endoplasmic reticulum via IP3R receptor. The released Ca2+ can bind to NCS-1 that induces the synthesis of PIP2 via PI4K or bind to CaM and modulate the channel sensitivity to PIP2.
